Understanding the role of the kynurenine pathway in human breast cancer immunobiology
Understanding the role of the kynurenine pathway in human breast cancer immunobiology. Benjamin Heng, et al. Oncotarget. 2016 Feb 9;7(6):6506-6520. PMC4872729, F2

. A simplified diagram of the kynurenine pathway.

Text mining of the figure suggests these Homo sapiens genes: TDO2, ID1, ID2, KYNU, KMO, QPRT, ACMSD
